Betaine biosynthesis via choline pathway in Yersinia pseudotuberculosis serotype I (strain IP32953)

Class: Amine and polyamine biosynthesis

Regulator: HTH-type transcriptional regulator BetI, gene betI (YPTB1197), UniProt Q66D52
  Function: Repressor involved in the biosynthesis of the osmoprotectant glycine betaine. It represses transcription of the choline transporter BetT and the genes of BetAB involved in the synthesis of glycine betaine (By similarity).

Sub-pathway: betaine aldehyde from choline (cytochrome c reductase route)
Step 1 of 1: Oxygen-dependent choline dehydrogenase, gene betA (YPTB1195), UniProt Q66D54, EC 1.1.99.1, 1.2.1.8
  choline + A = betaine aldehyde + AH2 [RHEA:17433]
  betaine aldehyde + NAD(+) + H2O = glycine betaine + NADH + 2 H(+) [RHEA:15305]
  Cofactors: FAD
  Function: Involved in the biosynthesis of the osmoprotectant glycine betaine. Catalyzes the oxidation of choline to betaine aldehyde and betaine aldehyde to glycine betaine at the same rate.
  Evidence for the pathway: by sequence model

Sub-pathway: betaine from betaine aldehyde
Step 1 of 1: Betaine aldehyde dehydrogenase, gene betB (YPTB1196), UniProt Q66D53, EC 1.2.1.8
  betaine aldehyde + NAD(+) + H2O => glycine betaine + NADH + 2 H(+) [RHEA:15305]
  Cofactors: K(+)
  Evidence for the pathway: by sequence model
